Acids
Homo sapiens, Comparative Toxicogenomics Database, MeSH D000143

Acids results in increased expression of protein:
- BCL2, CCND1, CCNE1, MYC (PMID 18512153)

Acids results in increased expression of mRNA:
- CXCL8, IL6 (PMID 19074641)
- CCND1 (PMID 18512153)

Acids results in increased phosphorylation of protein:
- MAPK3, STAT3 (PMID 18512153)
- MAPK1 (PMID 19074641)

Acids results in decreased methylation of mRNA:
- CDX2 (PMID 16990345)

Interactions in context:
- Sorafenib inhibits the reaction [Acids results in increased expression of BCL2 protein] (PMID 18512153)
- Sorafenib inhibits the reaction [Acids results in increased expression of CCND1 mRNA] (PMID 18512153)
- Sorafenib inhibits the reaction [Acids results in increased expression of CCND1 protein] (PMID 18512153, 18840136)
- Sorafenib inhibits the reaction [Acids results in increased expression of CCNE1 protein] (PMID 18512153)
- [Acids results in decreased methylation of CDX2 mRNA] which results in increased expression of CDX2 mRNA (PMID 16990345)
- 2-(2-amino-3-methoxyphenyl)-4H-1-benzopyran-4-one inhibits the reaction [Acids results in increased expression of CXCL8 mRNA] (PMID 19074641)
- 2-(2-amino-3-methoxyphenyl)-4H-1-benzopyran-4-one inhibits the reaction [Acids results in increased secretion of CXCL8 protein] (PMID 19074641)
- Acids results in increased expression of and results in increased secretion of CXCL8 protein (PMID 19074641)
- chelerythrine inhibits the reaction [Acids results in increased expression of CXCL8 mRNA] (PMID 19074641)
- chelerythrine inhibits the reaction [Acids results in increased secretion of CXCL8 protein] (PMID 19074641)
- Curcumin inhibits the reaction [Acids results in increased expression of CXCL8 mRNA] (PMID 19074641)
- Curcumin inhibits the reaction [Acids results in increased secretion of CXCL8 protein] (PMID 19074641)
- SB 203580 inhibits the reaction [Acids results in increased expression of CXCL8 mRNA] (PMID 19074641)
- SB 203580 inhibits the reaction [Acids results in increased secretion of CXCL8 protein] (PMID 19074641)
- SN50 peptide inhibits the reaction [Acids results in increased expression of CXCL8 mRNA] (PMID 19074641)
- SN50 peptide inhibits the reaction [Acids results in increased secretion of CXCL8 protein] (PMID 19074641)
- 2-(2-amino-3-methoxyphenyl)-4H-1-benzopyran-4-one inhibits the reaction [Acids results in increased expression of IL6 mRNA] (PMID 19074641)
- 2-(2-amino-3-methoxyphenyl)-4H-1-benzopyran-4-one inhibits the reaction [Acids results in increased secretion of IL6 protein] (PMID 19074641)
- Acids results in increased expression of and results in increased secretion of IL6 protein (PMID 19074641)
- chelerythrine inhibits the reaction [Acids results in increased expression of IL6 mRNA] (PMID 19074641)
- chelerythrine inhibits the reaction [Acids results in increased secretion of IL6 protein] (PMID 19074641)
- Curcumin inhibits the reaction [Acids results in increased expression of IL6 mRNA] (PMID 19074641)
- Curcumin inhibits the reaction [Acids results in increased secretion of IL6 protein] (PMID 19074641)
- pyrazolanthrone inhibits the reaction [Acids results in increased expression of IL6 mRNA] (PMID 19074641)
- pyrazolanthrone inhibits the reaction [Acids results in increased secretion of IL6 protein] (PMID 19074641)
- SN50 peptide inhibits the reaction [Acids results in increased expression of IL6 mRNA] (PMID 19074641)
- SN50 peptide inhibits the reaction [Acids results in increased secretion of IL6 protein] (PMID 19074641)
- Acids inhibits the reaction [azimilide results in decreased activity of KCNH2 protein] (PMID 15821840)
- Acids inhibits the reaction [dofetilide results in decreased activity of KCNH2 protein] (PMID 15821840)
- Acids inhibits the reaction [Quinidine results in decreased activity of KCNH2 protein] (PMID 15821840)
- Curcumin inhibits the reaction [Acids results in increased phosphorylation of MAPK1 protein] (PMID 19074641)
- Curcumin inhibits the reaction [Acids results in increased phosphorylation of MAPK3 protein] (PMID 19074641)
- Sorafenib inhibits the reaction [Acids results in increased phosphorylation of MAPK3 protein] (PMID 18512153)
- Sorafenib inhibits the reaction [Acids results in increased expression of MYC protein] (PMID 18512153)
- 2-(2-amino-3-methoxyphenyl)-4H-1-benzopyran-4-one inhibits the reaction [Acids results in increased activity of RELA protein] (PMID 19074641)
- Acids results in increased activity of and affects the localization of RELA protein (PMID 19074641)
- chelerythrine inhibits the reaction [Acids results in increased activity of RELA protein] (PMID 19074641)
- Curcumin inhibits the reaction [Acids results in increased activity of RELA protein] (PMID 19074641)
- pyrazolanthrone inhibits the reaction [Acids results in increased activity of RELA protein] (PMID 19074641)
- SN50 peptide inhibits the reaction [Acids results in increased activity of RELA protein] (PMID 19074641)
- Sorafenib inhibits the reaction [Acids results in increased phosphorylation of STAT3 protein] (PMID 18512153)

Effects on cell and tissue processes:
- Acids results in increased cell population proliferation, in Esophagus, Cell Line, Tumor (PMID 18512153, 18840136)
- Sorafenib inhibits the reaction [Acids results in increased cell population proliferation], in Esophagus, Cell Line, Tumor (PMID 18512153, 18840136)
- Acids results in increased MAPK cascade, in Esophagus, Cell Line, Tumor (PMID 18840136)
- Sorafenib inhibits the reaction [Acids results in increased MAPK cascade], in Esophagus, Cell Line, Tumor (PMID 18840136)
